Combined Analysis of Pharmaceutical Active Ingredients and Transcriptomes of Glycyrrhiza uralensis Under PEG6000-Induced Drought Stress Revealed Glycyrrhizic Acid and Flavonoids Accumulation via JA-Mediated Signaling
Combined Analysis of Pharmaceutical Active Ingredients and Transcriptomes of Glycyrrhiza uralensis Under PEG6000-Induced Drought Stress Revealed Glycyrrhizic Acid and Flavonoids Accumulation via JA-Mediated Signaling. Hua Yao, et al. Front Plant Sci. 2022;13:920172. PMC9234494, F3

Expression analysis of up-regulated differentially expressed genes (UDEGs) involved in flavonoids biosynthesis pathway in Glycyrrhiza uralensis under drought stress. Blue words represent the identified UDEGs involved in flavonoids biosynthesis of G. uralensis under PEG6000-induced drought stress. Different colored blocks indicated different expression levels with red and blue to represent high and low levels, respectively. PAL, Phenylalanineammonialyase; C4H, Trans-cinnamate 4-monooxygenase; 4CL, 4-Coumarate-CoA ligase; ACC, Acetyl-CoA carboxylase; CHS, Chalcone synthase; II-CHI, II type Chalcone-flavonone isomerase; GT, Glycosyltransferase; IFS, Isoflavonoid biosynthesis; HI4OMT, Isoflavone 4’-O-methyltransferase; HIDH, 2-Hydroxyisoflavanone dehydratase; I2’H, Isoflavone 2′-hydroxylase; VR, Vestitone reductase; PTR, Pterocarpan reductase.
